Acyl phosphate (cpd12031) in ModelSEED biochemistry

formula CO5PR, charge -2, mass 125.0; SMILES *C(=O)OP(=O)([O-])[O-]

Synonyms: a fatty acyl monophosphate; acyl monophosphate dianion; an acyl phosphate

KEGG C02133; ChEBI 177921, 59918

Formed in:
- Phosphate + Long-Chain-Acyl-ACPs <=> ACP + Acyl phosphate (rxn51523)
- ATP + Carboxylic acid <=> ADP + H+ + Acyl phosphate (rxn54812)
Consumed in:
- H2O + Acyl phosphate <=> Phosphate + Carboxylic acid (rxn05854, EC 3.6.1.7)
- D-Hexose + Acyl phosphate <=> Acid + D-Hexose phosphate (rxn06504, EC 2.7.1.61)
- D-Hexose + Acyl phosphate <=> Carboxylic acid + D-Hexose phosphate (rxn11576, EC 2.7.1.61)
- D-Glucose + Acyl phosphate <=> Carboxylic acid + D-glucose-6-phosphate (rxn11913, EC 2.7.1.61)
- D-Mannose + Acyl phosphate <=> Carboxylic acid + D-mannose-6-phosphate (rxn11914, EC 2.7.1.61)
- D-Fructose + Acyl phosphate <=> Carboxylic acid + D-fructose-6-phosphate (rxn11915, EC 2.7.1.61)
- D-Fructose + Acyl phosphate <=> Carboxylic acid + D-fructose-1-phosphate (rxn11916, EC 2.7.1.61)
- Acyl phosphate + alpha-D-Glucose <=> Carboxylic acid + alpha-D-Glucose 6-phosphate (rxn15729, EC 2.7.1.61)
- beta-D-Glucose + Acyl phosphate <=> Carboxylic acid + beta-D-Glucose 6-phosphate (rxn15730, EC 2.7.1.61)
- Acyl phosphate + alpha-D-Mannose <=> Carboxylic acid + D-mannose-6-phosphate (rxn15731, EC 2.7.1.61)
- beta-D-Mannose + Acyl phosphate <=> Carboxylic acid + D-mannose-6-phosphate (rxn15732, EC 2.7.1.61)
- D-Fructose + Acyl phosphate <=> Carboxylic acid + beta-D-Fructose 6-phosphate (rxn15733, EC 2.7.1.61)
- Acyl phosphate + D-hexose <=> H+ + D-Hexose phosphate + a carboxylate (rxn48805)
- H2O + Acyl phosphate <=> Phosphate + a carboxylate (rxn48944)
- Glycerol-3-phosphate + Acyl phosphate <=> Phosphate + 1-Acyl-sn-glycerol 3-phosphate (rxn50261)